Acanthicifoline
KEGG compound C09907

Properties
  Formula: C10H12N2O2
  Exact mass: 192.0899
  Mol weight: 192.21

Cross-references
  CAS: 76193-60-7
  PubChem: 12093
  KNApSAcK: C00001960
  NIKKAJI: J2.372.313A
